Regulon: LEU3 regulon
Species: Candida albicans SC5314
Database: YEASTRACT+
Systematic name: C5_02180C_A
Product: leucine-responsive transcriptional regulator
Targets: 67 genes: 0 with DNA binding evidence, 67 with expression evidence, 0 with both
Sign: positive means that the factor raises the gene's expression

Microarray analysis - WT vs TF Deletion (indirect evidence; PMID 22359502). Strain DAY185. Condition: Grown from overnight YPD cultures and inoculated into 50 ml Spider medium at OD 0.2 for 8 hours at 37°C with 220-rpm agitation. Transcription factor gene deletion. Genes negatively regulated (17):
AOX2, ARO8, C6_04420W_A, CIT1, CSH1, CSR1, DDR48, HTA2, PGA1, PGA7, PHR2, PRA1, RCT1, RLM1, SOD4, SSK2, ZRT2

Microarray analysis - WT vs TF Deletion (indirect evidence; PMID 22359502). Strain DAY185. Condition: Grown from overnight YPD cultures and inoculated into 50 ml Spider medium at OD 0.2 for 8 hours at 37°C with 220-rpm agitation. Transcription factor gene deletion. Genes positively regulated (50):
ACE2, ADH1, ADH5, ALS3, ARO9, C1_05160C_A, C1_11850W_A, C3_01540W_A, C6_03370W_A, C7_01510W_A, CAP1, CDR1, CPH2, CRH11, CRZ2, CR_01440C_A, ECE1, ECM33, ERG1, ERG3, GLK1, GNP1, GPD2, HGT6, HSP70,
HSP90, HWP1, HYR1, IFE2, IHD1, KIP4, PFK2, PGA13, PGA18, PGA34, PGA4, PHR1, RBT1, RHR2, RNR22, SGA1, SOD5, SSK1, SUN41, TYE7, UCF1, UME6, YAK1, ZFU2, ZSF1
